HTR1A-EDG1 complex

Organism: Homo sapiens

Subunits
Sphingosine 1-phosphate receptor 1 (S1PR1, UniProt P21453). Receptor for the lysosphingolipid sphingosine 1- phosphate (S1P). S1P is a bioactive lysophospholipid that elicits diverse physiological effect on most types of cells and tissues. This inducible epithelial cell G-protein-coupled receptor may be involved in the processes that regulate the differentiation of endothelial cells. Seems to be coupled to the G(i) subclass of heteromeric G proteins
5-hydroxytryptamine receptor 1A (HTR1A, UniProt P08908). This is one of the several different receptors for 5- hydroxytryptamine (serotonin), a biogenic hormone that functions as a neurotransmitter, a hormone, and a mitogen. The activity of this receptor is mediated by G proteins that inhibit adenylate cyclase activity